Drug: Vestipitant mesylate (USAN)
KEGG drug D06293

[Properties]
  Formula: C23H24F7N3O. CH4SO3
  Exact mass: 587.1689
  Mol weight: 587.55

[Efficacy]
  Antianxiety, Antidepressant, Anti-emetic, Neurokinin NK1 antagonist

[Targets]
  TACR1 (NK1R)

[Pathways of the targets]
  Neuroactive ligand-receptor interaction (hsa04080)

[Classification]
  Target-based classification of drugs > G Protein-coupled receptors > Rhodopsin family > Tachykinin > TACR1 (NK1R)

[Comment]
  Prevention of nausea and vomiting, Used in the treatment of functional dyspepsia, irritable bowel syndrome and GERD

[Cross-references]
  CAS: 334476-64-1
  PubChem: 47207950
